Dihydroxyacetone
Bos taurus, Comparative Toxicogenomics Database, MeSH D004098

Dihydroxyacetone results in increased metabolism of protein:
- ALB (PMID 23220003)
